Organism: Homo sapiens

Regulation collected from pathway and interaction resources:
CEBPB (CCAAT/enhancer-binding protein beta) induces transcription of [this gene product] [ExTRI, HTRI, HTRIdb, DoRothEA confidence D; PMID 18555208]
E2F4 (Transcription factor E2F4) regulates transcription of [this gene product] [HTRIdb; PMID 17531812]
NR1H4 (Bile acid receptor) induces transcription of [this gene product] [ExTRI, NTNU.Curated; PMID 24007921]
PBX2 (Pre-B-cell leukemia transcription factor 2) induces transcription of [this gene product] [GEREDB, TRRUST, DoRothEA confidence D; PMID 17786630]
USF1 (Upstream stimulatory factor 1) induces transcription of [this gene product] [TRRUST, DoRothEA confidence D; PMID 17786630]
YY1 (Transcriptional repressor protein YY1) induces transcription of [this gene product] [TRRUST, DoRothEA confidence D; PMID 17786630]
Small molecules without a cited paper, each acts on [this gene product]: 2733526 [CancerDrugsDB]
Binding partners, no direction known: CREB3 [HINT, IntAct; PMID 25910212, 31515488]

Intercellular roles and location: intracellular, transmembrane, transmembrane predicted

Target: FMO3
Identifier: P31513
Protein name: Flavin-containing monooxygenase 3